YDR316W-B (SGD:S000007399)
Organism: Saccharomyces cerevisiae S288C
Type: Gene Ontology causal activity model

Annotated activities:
- YDR316W-B has DNA-directed DNA polymerase activity [sequence similarity: PMID 9582191]
- YDR316W-B has RNA binding [sequence similarity: PMID 9582191]
- YDR316W-B has RNA nuclease activity [sequence similarity: PMID 9582191]
- YDR316W-B has RNA-directed DNA polymerase activity [sequence similarity: PMID 9582191]
- YDR316W-B acts in retrotransposition [sequence similarity: PMID 9582191]
- YDR316W-B has peptidase activity [sequence similarity: PMID 9582191]
- YDR316W-B has zinc ion binding [automatically integrated combinatorial: PMID 30358795]
Other statements:
- YDR316W-B (located in nucleus) [direct assay: PMID 9448009]
- YDR316W-B (located in retrotransposon nucleocapsid) [sequence similarity: PMID 9582191]